Sphingolipid metabolism (pathway)

ModelSEED model template for Gram-positive bacteria, version 7. Each reaction is followed by the functional roles that bring it into a model.

L-Serine + H+ + Palmitoyl-CoA => CoA + CO2 + 3-Dehydrosphinganine (rxn00948; conditional)
  requires: Serine palmitoyltransferase (EC 2.3.1.50) AND Aminotransferase class II, serine palmitoyltransferase like (EC 2.3.1.50)
NADP + Sphinganine <=> NADPH + H+ + 3-Dehydrosphinganine (rxn02134; conditional)
ATP + Ceramide => ADP + Ceramide phosphate (rxn01087; conditional)
H2O + Ceramide phosphate => Phosphate + H+ + Ceramide (rxn04378; conditional)
UDP-glucose + Ceramide <=> UDP + Glucocerebroside (rxn01088; conditional)
H2O + Glucocerebroside <=> D-Glucose + Ceramide (rxn01089; conditional)
UDP-galactose + Ceramide <=> UDP + Cerebroside (rxn01090; conditional)
H2O + Cerebroside <=> Galactose + Ceramide (rxn01091; conditional)
Ceramide + CDPethanolamine <=> CMP + 2 H+ + Ceramide phosphoethanolamine (rxn01092; conditional)
Ceramide + CDPcholine <=> CMP + H+ + Sphingomyelin (rxn01381; conditional)
H2O + Sphingomyelin <=> H+ + Ceramide + Phosphocholine (rxn01844; conditional)
Ceramide + CMPciliatine <=> CMP + 2 H+ + Ceramide ciliatine (rxn03369; conditional)
ATP + Sphingoid => ADP + Sphingosine 1-phosphate (rxn01411; conditional)
H2O + Sphingosine 1-phosphate => Phosphate + H+ + Sphingoid (rxn04377; conditional)
UDP-galactose + Sphingoid <=> UDP + Psychosine (rxn01413; conditional)
CDPcholine + Sphingoid <=> CMP + H+ + Sphingosyl-phosphocholine (rxn01414; conditional)
Sphingosyl-phosphocholine + Acyl-CoA => CoA + 2 H+ + Sphingomyelin (rxn06178; conditional)
H2O + Sphingomyelin <=> Choline + Ceramide phosphate (rxn01845; conditional)
Sphinganine 1-phosphate <=> Phosphoethanolamine + Hexadecanal (rxn01783; conditional)
H+ + Phosphoethanolamine + Hexadecenal <=> Sphingosine 1-phosphate (rxn03458; conditional)
ATP + Sphinganine => ADP + H+ + Sphinganine 1-phosphate (rxn02133; conditional)
H2O + Sphinganine 1-phosphate => Phosphate + Sphinganine (rxn04376; conditional)
NADPH + O2 + H+ + Sphinganine => H2O + NADP + Phytosphingosine (rxn04381; conditional)
UDP-galactose + Glucocerebroside <=> UDP + LacCer (rxn02408; conditional)
H2O + LacCer <=> beta D-Galactose + Glucocerebroside (rxn02409; conditional)
H2O + Cerebroside <=> Ceramide + beta D-Galactose (rxn02582; gapfilling)
UDP-galactose + Cerebroside <=> UDP + Digalactosylceramide (rxn02820; conditional)
3-phosphoadenylylsulfate + Digalactosylceramide <=> Adenosine 3-5-bisphosphate + H+ + Digalactosylceramidesulfate (rxn06854; conditional)
NADPH + O2 + H+ + Dihydroceramide => H2O + NADP + Ceramide II (rxn04382; conditional)
Sphingoid + Acyl-CoA => CoA + 2 H+ + Ceramide (rxn06012; conditional)
3-phosphoadenylylsulfate + Cerebroside <=> Adenosine 3-5-bisphosphate + H+ + Sulfatide (rxn06558; conditional)
H2O + Sulfatide <=> Sulfate + H+ + Cerebroside (rxn06798; conditional)
Sphinganine + Acyl-CoA => CoA + 2 H+ + Dihydroceramide (rxn07108; conditional)
H2O + LacCer <=> Galactose + Glucocerebroside (rxn11567; conditional)
H2O + Digalactosylceramide <=> Galactose + Cerebroside (rxn11587; conditional)